Functional roles, each with the reactions it catalyses.

8-amino-7-oxononanoate synthase (EC 2.3.1.47)
  L-Alanine + H+ + Pimeloyl-CoA <=> CoA + CO2 + 8-Amino-7-oxononanoate (rxn02297)

The SEED subsystem above is Sphingolipid biosynthesis.
Class: Fatty Acids, Lipids, and Isoprenoids > Phospholipids